A human network variation map (an asterisk marks a variant)

Members
- CaSR-PTH signaling pathway (N00291): Ca2+ -> CASR -> GNAQ -> PLCB -> IP3 -> Ca2+ -| PTH
- PTH-PTH1R-PKA signaling pathway (N00288): PTH -> PTH1R -> GNAS -> ADCY -> cAMP -> PKA
- GCM2-mediated transcription (N00293): GCM2 => PTH

The map described above: CaSR-PTH signaling
KEGG network variation map nt06318, Homo sapiens
Category: Pathway view; Endocrine system

Diseases
- Hyperparathyroidism (H00246)
- Hypoparathyroidism (H01862)

Cross-references
- PATH: hsa04928
